Relations of Homo sapiens PGK2 in HumanCyc, through Pathway Commons
The pairs below are inferred automatically from reactions and complexes. Any citations are for those, not for the pair itself.

PGK2 catalyses a step that follows the step catalysed by GLYCTK [PMID 3453121]; PGM2L1 [PMID 3453121].
PGK2 catalyses a step that precedes the step catalysed by PGM2L1 [PMID 3453121]; PHGDH [PMID 1278465, 3453121, 5009693, 6771269, 7391027, 10713460 and 2 more].